Caption: The Janus kinase 1/signal transducer and activator of transcription 3 (JAK/STAT3) signaling cascade initiated by IL-6 stimulation is shown. Upon IL-6 binding, the signal transduction pathway is initiated by glycoprotein 130 (gp130) followed by JAK activation (not shown); phosphorylated JAKs in turn mediate the recruitment and phosphorylation of STAT3. Phosphorylated STAT3 (pSTAT3) is then released from the receptor, and pSTAT3 homodimers form and translocate to the nucleus via an importin-α/importin-β1/Ran-mediated mechanism or to the mitochondria, where GRIM-19, a component of complex I in the electron transport chain, facilitates STAT3 localization to the inner membrane.
Paper: Fibroblast senescence in the pathology of idiopathic pulmonary fibrosis. David W. Waters, et al. Am J Physiol Lung Cell Mol Physiol. 2018 Aug 1;315(2):L162-L172. PMC6139657, F3
Pathway figure: The Janus kinase 1/signal transducer and activator of transcription 3 (JAK/STAT3) signaling cascade initiated by IL-6 stimulation is shown
